Transcription factor: Nr5a1 (nuclear receptor subfamily 5, group A, member 1)
Organism: Mus musculus
Source: TRRUST v2
Content: regulatory links found by sentence-based text mining and checked by hand

Activated targets (12):
- Amh (anti-Mullerian hormone): PMID 12151099, 12907682, 12917325, 18391526, 8205615
- Cnr1 (cannabinoid receptor 1): PMID 18511494
- Cyp11a1 (cytochrome P450, family 11, subfamily a, polypeptide 1): PMID 10459866, 12101186, 9029712
- Cyp19a1 (cytochrome P450, family 19, subfamily a, polypeptide 1): PMID 14580722, 16260617, 21586554
- Cyp21a1 (cytochrome P450, family 21, subfamily a, polypeptide 1): PMID 7623827
- Inha (inhibin alpha): PMID 23326390, 12732619
- Mc2r (melanocortin 2 receptor): PMID 10770490, 17082260
- Nr0b1 (nuclear receptor subfamily 0, group B, member 1): PMID 12554773, 11923472, 16857744, 20937355
- Pbx1 (pre B cell leukemia homeobox 1): PMID 17082260
- Pou5f1 (POU domain, class 5, transcription factor 1): PMID 10692469
- Sox9 (SRY (sex determining region Y)-box 9): PMID 18454134
- Wnt4 (WNT family member 4): PMID 19757380

Repressed targets (1):
- Fgf9 (fibroblast growth factor 9): PMID 19757380

Targets, direction not stated (10):
- Nr5a1 (nuclear receptor subfamily 5, group A, member 1): PMID 16705164
- Cyp17a1 (cytochrome P450, family 17, subfamily a, polypeptide 1): PMID 20530532
- Insl3 (insulin-like 3): PMID 10650968
- Lhb (luteinizing hormone beta): PMID 10319325, 21108604, 8631889
- Abcg2 (ATP binding cassette subfamily G member 2 (Junior blood group)): PMID 24189494
- Nos1 (nitric oxide synthase 1, neuronal): PMID 12456803
- Star (steroidogenic acute regulatory protein): PMID 11410589, 15026184, 19015234
- Adcy4 (adenylate cyclase 4): PMID 18388192
- Akr1b7 (aldo-keto reductase family 1, member B7): PMID 11145742
- Cyp11b2 (cytochrome P450, family 11, subfamily b, polypeptide 2): PMID 21108604
